EC 2.3.1.184: acyl-homoserine-lactone synthase (BRENDA) (part 3 of 3)

Protein in Burkholderia thailandensis: several isozymes, including genes btaI1 and btaI3 [Ulrich 2004]
Natural substrates and products in Burkholderia thailandensis: AHSs are key enzymes of the quorum-sensing systems of Gram-negative bacteria, the quorum-sensing system of Burkholderia thailandiensis contains at least three AHL synthases and five transcriptional regulators, enzyme disruption mutant strains cause hyper-hemolysis of sheep erythrocytes [Ulrich 2004]; S-adenosyl-L-methionine + decanoyl-[acyl-carrier protein] -> 5'-methylthioadenosine + N-decanoyl-L-homoserine-1,4-lactone + [acyl-carrier protein] [Ulrich 2004]; S-adenosyl-L-methionine + hexanoyl-[acyl-carrier protein] -> 5'-methylthioadenosine + N-hexanoyl-L-homoserine-1,4-lactone + [acyl-carrier protein] (substrate of BtaI1 and BtaI3) [Ulrich 2004]; S-adenosyl-L-methionine + octanoyl-[acyl-carrier protein] -> 5'-methylthioadenosine + N-octanoyl-L-homoserine-1,4-lactone + [acyl-carrier protein] (substrate of BtaI1 and BtaI3) [Ulrich 2004]
Variants in Burkholderia thailandensis: btaI1 and btaI3 gene disruption mutant strains cause hyper-hemolysis of sheep erythrocytes [Ulrich 2004]
Names used in Burkholderia thailandensis: AHL synthase [Ulrich 2004]; AHS [Ulrich 2004]

Protein in Mesorhizobium tianshanense: mtqI (B5A462) (wild-type strain CCBAU060A and quorum-sensing deficient mutant HJC0) [Cao 2009]
Function in Mesorhizobium tianshanense: physiological function (quorum-sensing has been linked to the regulation of phenotypes, including modulation of nodulation efficiency, growth rate, exopolysaccharide production, and nitrogen fixation, all of which are important for the establishment of a successful bacterial-plant symbiosis) [Cao 2009]
Expression in Mesorhizobium tianshanense: up-regulated (expression of acyl-homoserine lactone synthase gene mtqI from Mesorhizobium tianshanense requires acyl-homoserine lactones and the LuxR-type transcriptional activator MtqR) [Cao 2009]
Variants in Mesorhizobium tianshanense: several quorum-sensing autoinducer-deficient mutants of Mesorhizobium tianshanense are produced by using the mariner transposon-carrying vector pSC1376 [Cao 2009]
Names used in Mesorhizobium tianshanense: acyl-homoserine lactone synthase [Cao 2009]; LuxI [Cao 2009]; MrtI [Cao 2009]; mtqI (open reading frame encoding a protein which has 31% similarity with acyl-homoserine lactone synthase MrtI from Mesorhizobium tianshanense) [Cao 2009]

Protein in Escherichia coli: studied in [Tsai 2010, Hansen 2015]
Natural substrates and products in Escherichia coli: an acyl-[acyl-carrier protein] + S-adenosyl-L-methionine -> [acyl-carrier protein] + S-methyl-5'-thioadenosine + an N-acyl-L-homoserine lactone [Tsai 2010]
Substrates and products in Escherichia coli: octanoyl-[acyl-carrier protein] + S-adenosyl-L-methionine -> [acyl-carrier protein] + S-methyl-5'-thioadenosine + N-octanoyl-L-homoserine lactone [Tsai 2010]
Inhibitors (-) in Escherichia coli: 2-(4-cyclopentyl-1H-1,2,3-triazol-1-yl)-N-[(3S)-2-oxotetrahydrofuran-3-yl]acetamide IC50 value for growth of Escherichia coli 0.050 mM Escherichia coli [Hansen 2015]; 2-(4-hexyl-1H-1,2,3-triazol-1-yl)-N-[(3S)-2-oxotetrahydrofuran-3-yl]acetamide IC50 value for growth of Escherichia coli 0.578 mM Escherichia coli [Hansen 2015]; 3-[4-(3-formylphenyl)-1H-1,2,3-triazol-1-yl]-N-[(3S)-2-oxotetrahydrofuran-3-yl]propanamide IC50 value for growth of Escherichia coli 0.005 mM Escherichia coli [Hansen 2015]
Function in Escherichia coli: physiological function (chemical communication within populations of bacteria enable them to estimate their population density, a process sometimes referred to as quorum sensing. Signalling among Proteobacteria often involves N-acyl-homoserine lactones, which have identical polar head groups and a variety of hydrophobic acyl groups that differ in length, oxidation, and desaturation. AHL signal molecules are often referred to as autoinducers. They are synthesized by LuxI-type AHL synthases. Most LuxR-type receptors, i.e. LuxR, LasR, and TraR, or SdiA in Escherichia coli require N-acyl-homoserine lactones for function and in at least some cases, N-acyl-homoserine lactones are required for protein folding and protease resistance, SdiA binds N-octanoyl-L-homoserine lactone enhancing its solubility during protein synthesis) [Tsai 2010]
Names used in Escherichia coli: AHL synthase [Tsai 2010]

Protein in Pseudomonas syringae: gene psyI [Tsai 2010]
Natural substrates and products in Pseudomonas syringae: 3-oxohexanoyl-[acyl-carrier protein] + S-adenosyl-L-methionine -> [acyl-carrier protein] + S-methyl-5'-thioadenosine + N-3-oxohexanoyl-L-homoserine lactone [Tsai 2010]; an acyl-[acyl-carrier protein] + S-adenosyl-L-methionine -> an [acyl-carrier protein] + S-methyl-5'-thioadenosine + an N-acyl-L-homoserine lactone [Tsai 2010]
Substrates and products in Pseudomonas syringae: 3-oxohexanoyl-[acyl-carrier protein] + S-adenosyl-L-methionine -> [acyl-carrier protein] + S-methyl-5'-thioadenosine + N-3-oxohexanoyl-L-homoserine lactone (PsyI synthesize predominantly N-3-oxohexanoyl-L-homoserine lactone) [Tsai 2010]
Function in Pseudomonas syringae: molecular mechanism of action of EsaR-type protein PsyR as transcription factor, overview [Tsai 2010]; physiological function (chemical communication within populations of bacteria enable them to estimate their population density, a process sometimes referred to as quorum sensing. Signalling among Proteobacteria often involves N-acyl-homoserine lactones, which have identical polar head groups and a variety of hydrophobic acyl groups that differ in length, oxidation, and desaturation. AHL signal molecules are often referred to as autoinducers. They are synthesized by LuxI-type AHL synthases. Most LuxR-type receptors, i.e. LuxR, LasR, and TraR, require N-acyl-homoserine lactones for function and in at least some cases, N-acyl-homoserine lactones are required for protein folding and protease resistance) [Tsai 2010]
Names used in Pseudomonas syringae: AHL synthase [Tsai 2010]; PsyI [Tsai 2010]

Protein in Serratia marcescens: studied in [Tsai 2010]
Natural substrates and products in Serratia marcescens: 3-oxohexanoyl-[acyl-carrier protein] + S-adenosyl-L-methionine -> [acyl-carrier protein] + S-methyl-5'-thioadenosine + N-3-oxohexanoyl-L-homoserine lactone (SpnI (like EsaI) synthesizes primarily N-3-oxohexanoyl-L-homoserine lactone) [Tsai 2010]; an acyl-[acyl-carrier protein] + S-adenosyl-L-methionine -> [acyl-carrier protein] + S-methyl-5'-thioadenosine + an N-acyl-L-homoserine lactone [Tsai 2010]
Substrates and products in Serratia marcescens: 3-oxohexanoyl-[acyl-carrier protein] + S-adenosyl-L-methionine -> [acyl-carrier protein] + S-methyl-5'-thioadenosine + N-3-oxohexanoyl-L-homoserine lactone [Tsai 2010]
Function in Serratia marcescens: molecular mechanism of action of SpnR as transcription factor, overview. SpnR directly represses target promoters, while the N-acyl-L-homoserine lactone synthesized by SpnI antagonizes SpnR. The spnR/I genes are located on at mobile genetic element, and SpnR represses transcription of the Tn3-type transposase of this element [Tsai 2010]; physiological function (chemical communication within populations of bacteria enable them to estimate their population density, a process sometimes referred to as quorum sensing. Signalling among Proteobacteria often involves N-acyl-homoserine lactones, which have identical polar head groups and a variety of hydrophobic acyl groups that differ in length, oxidation, and desaturation. AHL signal molecules are often referred to as autoinducers. They are synthesized by LuxI-type AHL synthases. Most LuxR-type receptors, i.e. LuxR, LasR, and TraR, and SpnR in Serratia marcescens require N-acyl-homoserine lactones for function and in at least some cases, N-acyl-homoserine lactones are required for protein folding and protease resistance. The SpnI/SpnR system controls production of prodigiosin, endonuclease, and a surfactant that affects motility) [Tsai 2010]
Names used in Serratia marcescens: AHL synthase [Tsai 2010]; SpnI [Tsai 2010]

Protein in Agrobacterium tumefaciens: studied in [Tsai 2010]
Natural substrates and products in Agrobacterium tumefaciens: 3-oxo-octanoyl-[acyl-carrier protein] + S-adenosyl-L-methionine -> [acyl-carrier protein] + S-methyl-5'-thioadenosine + 3-oxo-octanoyl-L-homoserine lactone (TraI synthesizes primarily 3-oxo-octanoyl homoserine lactone) [Tsai 2010]; an acyl-[acyl-carrier protein] + S-adenosyl-L-methionine -> [acyl-carrier protein] + S-methyl-5'-thioadenosine + an N-acyl-L-homoserine lactone [Tsai 2010]
Substrates and products in Agrobacterium tumefaciens: 3-oxo-octanoyl-[acyl-carrier protein] + S-adenosyl-L-methionine -> [acyl-carrier protein] + S-methyl-5'-thioadenosine + 3-oxo-octanoyl-L-homoserine lactone [Tsai 2010]
Function in Agrobacterium tumefaciens: physiological function (chemical communication within populations of bacteria enable them to estimate their population density, a process sometimes referred to as quorum sensing. Signalling among Proteobacteria often involves N-acyl-homoserine lactones, which have identical polar head groups and a variety of hydrophobic acyl groups that differ in length, oxidation, and desaturation. AHL signal molecules are often referred to as autoinducers. They are synthesized by LuxI-type AHL synthases. Most LuxR-type receptors, i.e. LuxR, LasR, and TraR, require N-acyl-homoserine lactones for function and in at least some cases, N-acyl-homoserine lactones are required for protein folding and protease resistance. TraR is an 3-oxo-octanoyl-L-homoserine lactone-dependent activator of genes required for vegetative replication and conjugative transfer of the Ti plasmid, TraR binds these sites as a dimer and without cooperativity, structure, overview) [Tsai 2010]
Names used in Agrobacterium tumefaciens: AHL synthase [Tsai 2010]; TraI [Tsai 2010]

Protein in Yersinia enterocolitica: gene yenI [Tsai 2010]
Natural substrates and products in Yersinia enterocolitica: 3-oxohexanoyl-[acyl-carrier protein] + S-adenosyl-L-methionine -> [acyl-carrier protein] + S-methyl-5'-thioadenosine + N-3-oxohexanoyl-L-homoserine lactone [Tsai 2010]; an acyl-[acyl-carrier protein] + S-adenosyl-L-methionine -> an [acyl-carrier protein] + S-methyl-5'-thioadenosine + an N-acyl-L-homoserine lactone [Tsai 2010]
Function in Yersinia enterocolitica: molecular mechanism of action of YenR as transcription factor, overview [Tsai 2010]; physiological function (chemical communication within populations of bacteria enable them to estimate their population density, a process sometimes referred to as quorum sensing. Signalling among Proteobacteria often involves N-acyl-homoserine lactones, which have identical polar head groups and a variety of hydrophobic acyl groups that differ in length, oxidation, and desaturation. AHL signal molecules are often referred to as autoinducers. They are synthesized by LuxI-type AHL synthases. Most LuxR-type receptors, i.e. LuxR, LasR, and TraR, and YenR in Yersinia enterocolitica require N-acyl-homoserine lactones for function and in at least some cases, N-acyl-homoserine lactones are required for protein folding and protease resistance) [Tsai 2010]
Names used in Yersinia enterocolitica: AHL synthase [Tsai 2010]; YenI [Tsai 2010]

Protein in Yersinia pseudotuberculosis: gene yspI [Tsai 2010]
Natural substrates and products in Yersinia pseudotuberculosis: 3-oxohexanoyl-[acyl-carrier protein] + S-adenosyl-L-methionine -> [acyl-carrier protein] + S-methyl-5'-thioadenosine + N-3-oxohexanoyl-L-homoserine lactone [Tsai 2010]; an acyl-[acyl-carrier protein] + S-adenosyl-L-methionine -> an [acyl-carrier protein] + S-methyl-5'-thioadenosine + an N-acyl-L-homoserine lactone [Tsai 2010]
Function in Yersinia pseudotuberculosis: molecular mechanism of action of LuxR-like YspR as transcription factor, the organism encodes two LuxR/LuxI, e.g. the YspI/YspR, systems, overview [Tsai 2010]; physiological function (chemical communication within populations of bacteria enable them to estimate their population density, a process sometimes referred to as quorum sensing. Signalling among Proteobacteria often involves N-acyl-homoserine lactones, which have identical polar head groups and a variety of hydrophobic acyl groups that differ in length, oxidation, and desaturation. AHL signal molecules are often referred to as autoinducers. They are synthesized by LuxI-type AHL synthases. Most LuxR-type receptors, i.e. LuxR, LasR, and TraR, require N-acyl-homoserine lactones for function and in at least some cases, N-acyl-homoserine lactones are required for protein folding and protease resistance) [Tsai 2010]
Names used in Yersinia pseudotuberculosis: AHL synthase [Tsai 2010]; YspRI [Tsai 2010]

Protein in Yersinia pestis KIM6+: studied in [Kirwan 2006]
Natural substrates and products in Yersinia pestis KIM6+: substrate specificities of native strain KIM6+ enzyme and recombinant YspI expressed in Escherichia coli strain BL21(DE3), the recombinant enzyme shows a similar substrate profile as the native enzyme, overview [Kirwan 2006]; S-adenosyl-L-methionine + 3-oxodecanoyl-[acyl-carrier protein] -> 5'-methylthioadenosine + N-3-oxodecanoyl-L-homoserine-1,4-lactone + [acyl-carrier protein] (substrate of YspI; product: mass spectrometry product determination) [Kirwan 2006]; S-adenosyl-L-methionine + 3-oxohexanoyl-[acyl-carrier protein] -> 5'-methylthioadenosine + N-3-oxohexanoyl-L-homoserine-1,4-lactone + [acyl-carrier protein] (substrate of YspI; product: mass spectrometry product determination) [Kirwan 2006]; S-adenosyl-L-methionine + 3-oxooctanoyl-[acyl-carrier protein] -> 5'-methylthioadenosine + N-3-oxooctanoyl-L-homoserine-1,4-lactone + [acyl-carrier protein] (substrate of YspI; product: mass spectrometry product determination) [Kirwan 2006]
Substrates and products in Yersinia pestis KIM6+: substrate specificities of native and recombinant YspI, the recombinant enzyme shows a similar substrate profile as the native enzyme, overview [Kirwan 2006]

Protein in Pseudomonas aeruginosa PAO-JP1: gene rhlI [Parsek 1999]
Natural substrates and products in Pseudomonas aeruginosa PAO-JP1: the enzyme is involved in quorum-sensing signaling by synthesizing the signaling molecules which regulates the virulence genes, N-acylhomoserine lactones are autoinducers, the enzyme acts as a quorum-sensing signal generator, mechanism, overview [Parsek 1999]
Substrates and products in Pseudomonas aeruginosa PAO-JP1: substrate specificity of RhlI, no activity with butyrate, hexanoyl-CoA, and decanoyl-[acyl-carrier-protein], no activity with S-adenosyl-L-homocysteine, S-adenosyl-L-cysteine, L-homoserine lactone, L-homocystein, L-homoserine, and L-methionine as substrates [Parsek 1999]; S-adenosyl-L-methionine + butyryl-[acyl-carrier protein] -> 5'-methylthioadenosine + N-butyryl-L-homoserine-1,4-lactone + [acyl-carrier protein] [Parsek 1999]; S-adenosyl-L-methionine + hexanoyl-[acyl-carrier protein] -> 5'-methylthioadenosine + N-hexanoyl-L-homoserine-1,4-lactone + [acyl-carrier protein] [Parsek 1999]; S-adenosyl-L-methionine + octanoyl-[acyl-carrier protein] -> 5'-methylthioadenosine + N-octanoyl-L-homoserine-1,4-lactone + [acyl-carrier protein] [Parsek 1999]

Protein in Phaeobacter inhibens: studied in [Berger 2011]
Natural substrates and products in Phaeobacter inhibens: 3-hydroxydecanoyl-[acyl-carrier protein] + S-adenosyl-L-methionine -> [acyl-carrier protein] + S-methyl-5'-thioadenosine + N-3-hydroxydecanoyl-L-homoserine lactone [Berger 2011]
Function in Phaeobacter inhibens: physiological function (PgaI is responsible for the synthesis of R-N-3-hydroxy-decanoyl -L-homoserine lactone, and PgaI can still produce R-N-3-hydroxy-decanoyl -L-homoserine lactone in a pgaR-negative background, indicating that PgaR is not essential for the production of R-N-3-hydroxy-decanoyl -L-homoserine lactone. tropodithietic acid production in Phaeobacter gallaeciensis is regulated by N-acyl homoserine lactone-mediated quorum sensing, which involves the luxR-luxI-like quorum-sensing system with AHL synthase PgaI. The LuxR-type transcriptional regulator, PgaR, and 3OH-C10-HSL or, alternatively, antibiotic tropodithietic acid are required to induce the expression of tdaA and subsequently for the production of TDA, overview) [Berger 2011]
Variants in Phaeobacter inhibens: construction of the mutant strain WP38 lacking pgaI and showing no AHL activity and reduced cell growth compared to the wild-type [Berger 2011]
Names used in Phaeobacter inhibens: AHL synthase [Berger 2011]; PgaI [Berger 2011]

Protein in Serratia sp. 39006: gene smaI [Tsai 2010]
Natural substrates and products in Serratia sp. 39006: an acyl-[acyl-carrier protein] + S-adenosyl-L-methionine -> [acyl-carrier protein] + S-methyl-5'-thioadenosine + an N-acyl-L-homoserine lactone [Tsai 2010]; SmaI synthesizes predominantly butanoyl-HSL and smaller amounts of hexanoyl-HSL [Tsai 2010]; N-butanoyl-[acyl-carrier protein] + S-adenosyl-L-methionine -> [acyl-carrier protein] + S-methyl-5'-thioadenosine + N-butanoyl-L-homoserine lactone [Tsai 2010]; N-hexanoyl-[acyl-carrier protein] + S-adenosyl-L-methionine -> [acyl-carrier protein] + S-methyl-5'-thioadenosine + N-hexanoyl-L-homoserine lactone [Tsai 2010]

Protein in uncultured Rhodobacterales bacterium: A0A0U1ZJE3 (symbiont of the Red Sea sponge Theonella swinhoei) [Britstein 2016]
Substrates and products in uncultured Rhodobacterales bacterium: decanoyl-[acyl-carrier protein] + S-adenosyl-L-methionine -> N-decanoyl-L-homoserine lactone + [acyl-carrier protein] + S-methyl-5'-thioadenosine [Britstein 2016]; dodecanoyl-[acyl-carrier protein] + S-adenosyl-L-methionine -> N-dodecanoyl-L-homoserine lactone + [acyl-carrier protein] + S-methyl-5'-thioadenosine [Britstein 2016]; octanoyl-[acyl-carrier protein] + S-adenosyl-L-methionine -> N-octanoyl-L-homoserine lactone + [acyl-carrier protein] + S-methyl-5'-thioadenosine [Britstein 2016]
Cloning in uncultured Rhodobacterales bacterium: expression in Escherichia coli [Britstein 2016]

Protein in Pseudomonas chlororaphis subsp. aurantiaca: A0A1B1FMK1, phzI (M1VJA7), aurI (M1VJB2) [Bauer 2016]
Cloning in Pseudomonas chlororaphis subsp. aurantiaca: heterologous overexpression in Escherichia coli [Bauer 2016]
Names used in Pseudomonas chlororaphis subsp. aurantiaca: AurI [Bauer 2016]; CsaI [Bauer 2016]; PhzI [Bauer 2016]

Protein in Serratia marcescens SS-1: studied in [Tsai 2010]
Natural substrates and products in Serratia marcescens SS-1: 3-oxohexanoyl-[acyl-carrier protein] + S-adenosyl-L-methionine -> [acyl-carrier protein] + S-methyl-5'-thioadenosine + N-3-oxohexanoyl-L-homoserine lactone (SpnI (like EsaI) synthesizes primarily N-3-oxohexanoyl-L-homoserine lactone) [Tsai 2010]; an acyl-[acyl-carrier protein] + S-adenosyl-L-methionine -> [acyl-carrier protein] + S-methyl-5'-thioadenosine + an N-acyl-L-homoserine lactone [Tsai 2010]
Substrates and products in Serratia marcescens SS-1: 3-oxohexanoyl-[acyl-carrier protein] + S-adenosyl-L-methionine -> [acyl-carrier protein] + S-methyl-5'-thioadenosine + N-3-oxohexanoyl-L-homoserine lactone [Tsai 2010]

Protein in Pseudomonas aeruginosa PUPa3: A9JPX3, A9JPX5 (A9JPX3: rice rhizosphere isolate, and knockout mutations; A9JPX5: rice rhizosphere isolate, and knockout mutations) [Steindler 2009]
Natural substrates and products in Pseudomonas aeruginosa PUPa3: 3-oxododecanoyl-[acyl carrier protein] + S-adenosyl-L-methionine => N-(3-oxododecanoyl)-homoserine lactone + [acyl carrier protein] + 5'-methyl-thioadenosine [Steindler 2009]; butanoyl [acyl carrier protein] + S-adenosyl-L-methionine => N-butanoyl homoserine lactone + [acyl carrier protein] + 5'-methyl-thioadenosine [Steindler 2009]

Protein in Pseudomonas aeruginosa N6P6: studied in [Mangwani 2015]
Substrates and products in Pseudomonas aeruginosa N6P6: 3-oxododecanoyl-[acyl-carrier protein] + S-adenosyl-L-methionine -> N-(3-oxododecanoyl)-L-homoserine lactone + [acyl-carrier protein] + S-methyl-5'-thioadenosine [Mangwani 2015]; butanoyl-[acyl-carrier protein] + S-adenosyl-L-methionine -> N-butanoyl-L-homoserine lactone + [acyl-carrier protein] + S-methyl-5'-thioadenosine [Mangwani 2015]

Protein in Acinetobacter sp. GG2: studied in [How 2015]
Substrates and products in Acinetobacter sp. GG2: 3-hydroxydodecanoyl-[acyl-carrier protein] + S-adenosyl-L-methionine -> N-(3-hydroxydodecanoyl)-L-homoserine lactone + [acyl-carrier protein] + S-methyl-5'-thioadenosine (product: N-(3-hydroxydodecanoyl)-L-homoserine lactone is produced more abundantly than N-(3-oxododecanoyl)-L-homoserine lactone) [How 2015]; 3-oxododecanoyl-[acyl-carrier protein] + S-adenosyl-L-methionine -> N-(3-oxododecanoyl)-L-homoserine lactone + [acyl-carrier protein] + S-methyl-5'-thioadenosine [How 2015]

Protein in Pseudomonas putida WCS358: gene ppuI [Rampioni 2012]
Natural substrates and products in Pseudomonas putida WCS358: 3-oxo-dodecanoyl-[acyl-carrier protein] + S-adenosyl-L-methionine -> [acyl-carrier protein] + S-methyl-5'-thioadenosine + N-3-oxododecanoyl-L-homoserine lactone [Rampioni 2012]

Protein in Phaeobacter inhibens DSM 17395: studied in [Berger 2011]
Natural substrates and products in Phaeobacter inhibens DSM 17395: 3-hydroxydecanoyl-[acyl-carrier protein] + S-adenosyl-L-methionine -> [acyl-carrier protein] + S-methyl-5'-thioadenosine + N-3-hydroxydecanoyl-L-homoserine lactone [Berger 2011]

Protein in Burkholderia glumae BGR1: gene ahpF [Chung 2011]
Natural substrates and products in Burkholderia glumae BGR1: octanoyl-[acyl-carrier protein] + S-adenosyl-L-methionine -> [acyl-carrier protein] + S-methyl-5'-thioadenosine + N-octanoyl-L-homoserine lactone [Chung 2011]

Protein in Aeromonas hydrophila HX-3: ahyI (Q44058) [Jin 2020]
Substrates and products in Aeromonas hydrophila HX-3: butyryl-[acyl-carrier protein] + S-adenosyl-L-methionine -> [acyl-carrier protein] + S-methyl-5'-thioadenosine + N-butanoyl-L-homoserine lactone [Jin 2020]

Protein in Mesorhizobium loti NZP 2213: mrlI1 (B0ZTB8), mrlI2 (B0ZTC1) [Yang 2009]

Protein in Aeromonas hydrophila YZ2: bacterium from pig intestine [Yang 2018]

Protein in Pseudomonas aeruginosa YZ1: bacterium from cattle rumen [Yang 2018]

Protein in Pseudomonas putida TS312: studied in [Hosoe 2020]

Protein in Pseudomonas chlororaphis subsp. aurantiaca PB-St2: A0A1B1FMK1, phzI (M1VJA7), aurI (M1VJB2) [Bauer 2016]

References:
[Ulrich 2004] Ulrich, R.L. Quorum quenching: Enzymatic disruption of N-acylhomoserine lactone-mediated bacterial communication in Burkholderia thailandensis (2004), Appl. Environ. Microbiol., 70, 6173-6180.
[Kirwan 2006] Kirwan, J.P.; Gould, T.A.; Schweizer, H.P.; Bearden, S.W.; Murphy, R.C.; Churchill, M.E. Quorum-sensing signal synthesis by the Yersinia pestis acyl-homoserine lactone synthase YspI (2006), J. Bacteriol., 188, 784-788.
[Parsek 1999] Parsek, M.R.; Val, D.L.; Hanzelka, B.L.; Cronan, J.E.; Greenberg, E.P. Acyl homoserine-lactone quorum-sensing signal generation (1999), Proc. Natl. Acad. Sci. USA, 96, 4360-4365.
[Steindler 2009] Steindler, L.; Bertani, I.; De Sordi, L.; Schwager, S.; Eberl, L.; Venturi, V. LasI/R and RhlI/R quorum sensing in a strain of Pseudomonas aeruginosa beneficial to plants (2009), Appl. Environ. Microbiol., 75, 5131-5140.
[Cao 2009] Cao, H.; Yang, M.; Zheng, H.; Zhang, J.; Zhong, Z.; Zhu, J. Complex quorum-sensing regulatory systems regulate bacterial growth and symbiotic nodulation in Mesorhizobium tianshanense (2009), Arch. Microbiol., 191, 283-289.
[Yang 2009] Yang, M.; Sun, K.; Zhou, L.; Yang, R.; Zhong, Z.; Zhu, J. Functional analysis of three AHL autoinducer synthase genes in Mesorhizobium loti reveals the important role of quorum sensing in symbiotic nodulation (2009), Can. J. Microbiol., 55, 210-214.
[Rampioni 2012] Rampioni, G.; Bertani, I.; Pillai, C.R.; Venturi, V.; Zennaro, E.; Leoni, L. Functional characterization of the quorum sensing regulator RsaL in the plant-beneficial strain Pseudomonas putida WCS358 (2012), Appl. Environ. Microbiol., 78, 726-734.
[Berger 2011] Berger, M.; Neumann, A.; Schulz, S.; Simon, M.; Brinkhoff, T. Tropodithietic acid production in Phaeobacter gallaeciensis is regulated by N-acyl homoserine lactone-mediated quorum sensing (2011), J. Bacteriol., 193, 6576-6585.
[Tsai 2010] Tsai, C.S.; Winans, S.C. LuxR-type quorum-sensing regulators that are detached from common scents (2010), Mol. Microbiol., 77, 1072-1082.
[Chung 2011] Chung, J.; Goo, E.; Yu, S.; Choi, O.; Lee, J.; Kim, J.; Kim, H.; Igarashi, J.; Suga, H.; Moon, J.S.; Hwang, I.; Rhee, S. Small-molecule inhibitor binding to an N-acyl-homoserine lactone synthase (2011), Proc. Natl. Acad. Sci. USA, 108, 12089-12094.
[Britstein 2016] Britstein, M.; Devescovi, G.; Handley, K.; Malik, A.; Haber, M.; Saurav, K.; Teta, R.; Costantino, V.; Burgsdorf, I.; Gilbert, J.; Sher, N.; Venturi, V.; Steindler, L. A new N-acyl homoserine lactone synthase in an uncultured symbiont of the red sea sponge Theonella swinhoei (2016), Appl. Environ. Microbiol., 82, 1274-1285.
[Mangwani 2015] Mangwani, N.; Kumari, S.; Das, S. Involvement of quorum sensing genes in biofilm development and degradation of polycyclic aromatic hydrocarbons by a marine bacterium Pseudomonas aeruginosa N6P6 (2015), Appl. Microbiol. Biotechnol., 99, 10283-10297.
[Hansen 2015] Hansen, M.R.; Jakobsen, T.H.; Bang, C.G.; Cohrt, A.E.; Hansen, C.L.; Clausen, J.W.; Le Quement, S.T.; Tolker-Nielsen, T.; Givskov, M.; Nielsen, T.E. Triazole-containing N-acyl homoserine lactones targeting the quorum sensing system in Pseudomonas aeruginosa (2015), Bioorg. Med. Chem., 23, 1638-1650.
[How 2015] How, K.; Hong, K.; Sam, C.; Koh, C.; Yin, W.; Chan, K. Unravelling the genome of long chain N-acylhomoserine lactone-producing Acinetobacter sp. strain GG2 and identification of its quorum sensing synthase gene (2015), Front. Microbiol., 6, 240.
[Yang 2018] Yang, Y.; Zhou, M.; Hardwidge, P.; Cui, H.; Zhu, G. Isolation and characterization of N-acyl homoserine lactone-producing bacteria from cattle rumen and swine intestines (2018), Front. Cell. Infect. Microbiol., 8, 155 .
[Jin 2020] Jin, L.; Zhang, X.; Shi, H.; Wang, W.; Qiao, Z.; Yang, W.; Du, W. Identification of a novel N-acyl homoserine lactone synthase, AhyI, in Aeromonas hydrophila and structural basis for its substrate specificity (2020), J. Agric. Food Chem., 68, 2516-2527 .
[Hosoe 2020] Hosoe, A.; Suenaga, T.; Sugi, T.; Iizumi, T.; Nagai, N.; Terada, A. Complete genome sequence of Pseudomonas putida strain TS312, harboring an HdtS-type N-acyl-homoserine lactone synthase, isolated from a paper mill (2020), Microbiol. Resour. Announc., 9, e00055-20 .
[Bauer 2016] Bauer, J.; Hauck, N.; Christof, L.; Mehnaz, S.; Gust, B.; Gross, H. The systematic investigation of the quorum sensing system of the biocontrol strain Pseudomonas chlororaphis subsp. aurantiaca PB-St2 unveils aurI to be a biosynthetic origin for 3-oxo-homoserine lactones (2016), PLoS ONE, 11, e067002 .